Cell type: Initial cell, tissue not stated
Species: Oryza sativa
Database: GreenCells
Tissue: tissue not stated

Published markers (3):
- LOC_Os04g39770: FCP1; https://doi.org/10.1016/j.jgg.2021.06.016
- LOC_Os03g60720: OSH15; https://doi.org/10.1016/j.jgg.2021.06.015
- LOC_Os03g51690: OSH1; https://doi.org/10.1016/j.jgg.2021.06.017
